MNXR201606: reaction in the MetaNetX namespace

Reaction: CDP-L-ribitol (MNXM1092685) [side 1] + CDP (MNXM1102191) [side 2] = CDP-L-ribitol (MNXM1092685) [side 2] + CDP (MNXM1102191) [side 1]
Mass and charge balanced. Transport between compartments.
Compounds:
- CDP-L-ribitol (MNXM1092685; chebi:57608), C14H23N3O15P2, charge -2, SMILES NC1=NC(=O)N([C@@H]2O[C@H](COP(=O)([O-])OP(=O)([O-])OC[C@@H](O)[C@@H](O)[C@@H](O)CO)[C@@H](O)[C@H]2O)C=C1
- CDP (MNXM1102191; chebi:58069), C9H12N3O11P2, charge -3, SMILES NC1=NC(=O)N([C@@H]2O[C@H](COP(=O)([O-])OP(=O)([O-])[O-])[C@@H](O)[C@H]2O)C=C1

The same reaction in each source database:
- Rhea 71579: CDP-L-ribitol(in) + CDP(out) = CDP-L-ribitol(out) + CDP(in)
